Organism: Erythrobacter longus

Member: Acyl carrier protein, gene acpP, UniProt P80919
  Location: Cytoplasm
  Function: Carrier of the growing fatty acid chain in fatty acid biosynthesis.

Pathway: fatty acid biosynthesis (lipid metabolism) in Erythrobacter longus.
